Purine nucleotide biosynthesis in Aliivibrio fischeri (strain MJ11) (Vibrio fischeri)

Class: Purine metabolism

Regulator: HTH-type transcriptional repressor PurR, gene purR (VFMJ11_1675), UniProt B5FF00
  Function: Is the main repressor of the genes involved in the de novo synthesis of purine nucleotides, regulating purB, purC, purEK, purF, purHD, purL, purMN and guaBA expression. PurR is allosterically activated to bind its cognate DNA by binding the purine corepressors, hypoxanthine or guanine, thereby effecting transcription repression.
